Pathway: IMP biosynthesis via de novo pathway
Organism: Nostoc punctiforme (strain ATCC 29133 / PCC 73102)

Class: Purine metabolism

Sub-pathway: 5-amino-1-(5-phospho-D-ribosyl)imidazole from N(2)-formyl-N(1)-(5-phospho-D-ribosyl)glycinamide
Step 1 of 2: Phosphoribosylformylglycinamidine synthase subunit PurL, gene purL (Npun_F0880), UniProt B2IU46, EC 6.3.5.3
  N(2)-formyl-N(1)-(5-phospho-beta-D-ribosyl)glycinamide + L-glutamine + ATP + H2O = 2-formamido-N(1)-(5-O-phospho-beta-D-ribosyl)acetamidine + L-glutamate + ADP + phosphate + H(+) [RHEA:17129]
  Location: Cytoplasm
  Function: Part of the phosphoribosylformylglycinamidine synthase complex involved in the purines biosynthetic pathway. Catalyzes the ATP-dependent conversion of formylglycinamide ribonucleotide (FGAR) and glutamine to yield formylglycinamidine ribonucleotide (FGAM) and glutamate. The FGAM synthase complex is composed of three subunits. PurQ produces an ammonia molecule by converting glutamine to glutamate. PurL transfers the ammonia molecule to FGAR to form FGAM in an ATP-dependent manner. PurS interacts with PurQ and PurL and is thought to assist in the transfer of the ammonia molecule from PurQ to PurL.
  Evidence for the pathway: by sequence model

Sub-pathway: 5-amino-1-(5-phospho-D-ribosyl)imidazole-4-carboxamide from 5-amino-1-(5-phospho-D-ribosyl)imidazole-4-carboxylate
Step 1 of 2: Phosphoribosylaminoimidazole-succinocarboxamide synthase, gene purC (Npun_F2927), UniProt B2IWK4, EC 6.3.2.6
  5-amino-1-(5-phospho-D-ribosyl)imidazole-4-carboxylate + L-aspartate + ATP = (2S)-2-[5-amino-1-(5-phospho-beta-D-ribosyl)imidazole-4-carboxamido]succinate + ADP + phosphate + 2 H(+) [RHEA:22628]
  Evidence for the pathway: by sequence model

Sub-pathway: 5-formamido-1-(5-phospho-D-ribosyl)imidazole-4-carboxamide from 5-amino-1-(5-phospho-D-ribosyl)imidazole-4-carboxamide (10-formyl THF route)
Step 1 of 1: Bifunctional purine biosynthesis protein PurH, gene purH (Npun_R6316), UniProt B2IX54, EC 2.1.2.3, 3.5.4.10
  (6R)-10-formyltetrahydrofolate + 5-amino-1-(5-phospho-beta-D-ribosyl)imidazole-4-carboxamide = 5-formamido-1-(5-phospho-D-ribosyl)imidazole-4-carboxamide + (6S)-5,6,7,8-tetrahydrofolate [RHEA:22192]
  IMP + H2O = 5-formamido-1-(5-phospho-D-ribosyl)imidazole-4-carboxamide [RHEA:18445]
  Evidence for the pathway: by sequence model

Sub-pathway: IMP from 5-formamido-1-(5-phospho-D-ribosyl)imidazole-4-carboxamide
Step 1 of 1: Bifunctional purine biosynthesis protein PurH, gene purH (Npun_R6316), UniProt B2IX54, EC 2.1.2.3, 3.5.4.10
  (6R)-10-formyltetrahydrofolate + 5-amino-1-(5-phospho-beta-D-ribosyl)imidazole-4-carboxamide = 5-formamido-1-(5-phospho-D-ribosyl)imidazole-4-carboxamide + (6S)-5,6,7,8-tetrahydrofolate [RHEA:22192]
  IMP + H2O = 5-formamido-1-(5-phospho-D-ribosyl)imidazole-4-carboxamide [RHEA:18445]
  Evidence for the pathway: by sequence model
